A human disease entry

Pathogens
* Measles virus

Networks
* Measles virus (MV) (nt06169)
* TLR signaling (nt06517)
* RLR signaling (nt06519)
* TCR/BCR signaling (nt06537)

The disease described above: Measles
KEGG disease H00394
Category: Viral infectious disease

Measles is a highly contagious infectious disease caused by the measles virus, a morbillivirus in the Paramyxoviridae family of -ssRNA viruses. The disease may have existed for thousands of years. The virus was first isolated in 1954 and transformed into a vaccine in 1963 in the USA.

Disease pathway maps
* Measles (hsa05162)

Classification
* Human diseases in ICD-11 classification > 01 Certain infectious or parasitic diseases > Viral infections characterised by skin or mucous membrane lesions > 1F03  Measles
* Pathway-based classification of diseases > Immune system > nt06517  TLR signaling
* Pathway-based classification of diseases > Immune system > nt06519  RLR signaling
* Pathway-based classification of diseases > Immune system > nt06537  TCR/BCR signaling
* Genome-based classification of infectious diseases > Viral infections > Infections caused by -ssRNA viruses
* Infectious diseases by law in Japan [br08406.html]

Cross-references
* ICD-11: 1F03
* MeSH: D008457
* MedlinePlus: 001569

References
* Rima BK et al. Temporal and geographical distribution of measles virus genotypes. J Gen Virol 76 ( Pt 5):1173-80 (1995) PMID:7730801
